Pathway figure: The microbiome and its metabolites in ankylosing spondylitis
Paper: Role of the microbiome and its metabolites in ankylosing spondylitis. Zi-Yi Song, et al. Front Immunol. 2022;13:1010572. PMC9608452, F2
Candidate Homo sapiens genes, from OCR of the figure and alias matching: CXCL13, APC, XBP1, ATF6, IL18

Caption: The intestinal microbiome and its metabolites may contribute to AS pathogenesis. (A) The interaction of gut microbiota and HLA-B27 may increase the risk of AS through two mechanisms. Firstly, HLA-B27 provides specific peptides, such as certain bacterial antigenic components (e.g.polypeptide structures of Klebsiella and Shigella), to APCs (e.g., CD8+ T or DC cells), resulting in cross-react on molecularly similar self-peptides. Secondly, misfolding of HLA-B27 within ER leads to ER stress, which triggers the UPR or autophagy, activating IL-23/IL-17 axis in the bowel and joints and simultaneously activating B cells to secrete IgA. However, the role of UPR in HLA-B27-driven inflammation has not been demonstrated in humans. (B) Dysbiosis leads to increased permeability between IECs, associated with reductions in cathelicidins and mucins, disruption of TJ proteins, impairment of GVBs, etc. Bacteria and bacterial products subsequently enter the bloodstream, inducing inflammation of the colonized tissue. However, it is uncertain whether there is bacterial translocation in AS patients. (C) Many immune cells (e.g., Th17, Treg, ILC3, MAIT, γδ T, NKT, LTi-like cells, DCs, macrophage et al.) reside in the intestinal mucosa. Dysbiosis triggers these cells to increase pro-inflammatory cytokines (such as IL-17, IL-23, TNF-α, IFN-γ, IL-7, IL-22, et al.) and decrease anti-inflammatory cytokines (such as IL-10). This activates the IL-23/IL-17 pathway and increases the Th17/Treg ratio, ultimately triggering or exacerbating inflammation in the gut and joints. AS: ankylosing spondylitis; HLA-B27: human leukocyte antigen B27; APCs: antigen-presenting cells; DC: dendritic cell; ER: endoplasmic reticulum; UPR: unfolded protein response; IECs: intestinal epithelial cells; TJ: tight junction; GVB: gut vascular barrier; Th17: T helper 17 cells; Treg: T regulatory cell; ILC3: innate lymphoid cell 3; MAIT: mucosal-associated invariant T cell; NKT: natural killer T cell; IL-17: interleukin 17; TNF-α: tumor necrosis factor-α; IFN-γ: interferon-γ; SCFAs: short chain fatty acids; Trp: tryptophan.
